ginsenoside Rh4
Rattus norvegicus, Comparative Toxicogenomics Database, MeSH C101280

Interactions in context:
- 2-(4-morpholinyl)-8-phenyl-4H-1-benzopyran-4-one inhibits the reaction [ginsenoside Rh4 inhibits the reaction [Alloxan results in decreased phosphorylation of AKT1 protein]] (PMID 33359794)
- ginsenoside Rh4 inhibits the reaction [Alloxan results in decreased phosphorylation of AKT1 protein] (PMID 33359794)
- ginsenoside Rh4 inhibits the reaction [Alloxan results in decreased expression of GCK mRNA] (PMID 33359794)
- ginsenoside Rh4 inhibits the reaction [Alloxan results in decreased expression of GCK protein] (PMID 33359794)
- ginsenoside Rh4 inhibits the reaction [Alloxan results in decreased expression of GCLC mRNA] (PMID 33359794)
- ginsenoside Rh4 inhibits the reaction [Alloxan results in decreased expression of GCLC protein] (PMID 33359794)
- NFE2L2 protein affects the reaction [ginsenoside Rh4 inhibits the reaction [Alloxan results in decreased expression of GCLC protein]] (PMID 33359794)
- ginsenoside Rh4 inhibits the reaction [Alloxan results in decreased expression of HMOX1 mRNA] (PMID 33359794)
- ginsenoside Rh4 inhibits the reaction [Alloxan results in decreased expression of HMOX1 protein] (PMID 33359794)
- NFE2L2 protein affects the reaction [ginsenoside Rh4 inhibits the reaction [Alloxan results in decreased expression of HMOX1 protein]] (PMID 33359794)
- ginsenoside Rh4 inhibits the reaction [Alloxan inhibits the reaction [Glucose results in increased secretion of INS1 protein]] (PMID 33359794)
- NFE2L2 protein affects the reaction [ginsenoside Rh4 inhibits the reaction [Alloxan inhibits the reaction [Glucose results in increased secretion of INS1 protein]]] (PMID 33359794)
- ginsenoside Rh4 inhibits the reaction [Alloxan results in increased phosphorylation of MAPK1 protein] (PMID 33359794)
- ginsenoside Rh4 inhibits the reaction [Alloxan results in increased phosphorylation of MAPK3 protein] (PMID 33359794)
- 2-(4-morpholinyl)-8-phenyl-4H-1-benzopyran-4-one inhibits the reaction [ginsenoside Rh4 inhibits the reaction [Alloxan affects the localization of NFE2L2 protein]] (PMID 33359794)
- ginsenoside Rh4 inhibits the reaction [Alloxan affects the localization of NFE2L2 protein] (PMID 33359794)
- ginsenoside Rh4 inhibits the reaction [Alloxan results in decreased expression of NFE2L2 mRNA] (PMID 33359794)
- NFE2L2 protein affects the reaction [ginsenoside Rh4 inhibits the reaction [Alloxan results in decreased expression of NQO1 protein]] (PMID 33359794)
- ginsenoside Rh4 inhibits the reaction [Alloxan results in decreased expression of NQO1 mRNA] (PMID 33359794)
- ginsenoside Rh4 inhibits the reaction [Alloxan results in decreased expression of NQO1 protein] (PMID 33359794)
- ginsenoside Rh4 inhibits the reaction [Alloxan results in decreased expression of PDX1 mRNA] (PMID 33359794)
- ginsenoside Rh4 inhibits the reaction [Alloxan results in decreased expression of PDX1 protein] (PMID 33359794)
- ginsenoside Rh4 inhibits the reaction [Alloxan results in decreased expression of SLC2A2 mRNA] (PMID 33359794)
- ginsenoside Rh4 inhibits the reaction [Alloxan results in decreased expression of SLC2A2 protein] (PMID 33359794)
